BRCA2: pathway-derived functional interactions
Reactome functional interaction network. Organism: Homo sapiens.

BRCA2 acts on [expression control] ESR1.
BRCA2 inhibits (-) [inhibition, same complex, shared input] MRE11, NBN, RAD50, RBBP8.
BRCA2 inhibits (-) [inhibition] FEN1, PARP1, POLQ.
BRCA2 is acted on by [activation, catalysis] CHEK1.
BRCA2 is acted on by [activation, same complex, shared input] CDK4, RAD51C.
BRCA2 is acted on by [activation, shared input] ATR.
BRCA2 is acted on by [activation] MND1, PSMC3IP, TEX15.
BRCA2 is acted on by [catalysis, same complex, shared input] BLM, RMI1, RMI2, TOP3A.
BRCA2 is acted on by [catalysis] EME1, GEN1, MUS81, RTEL1, SLX1A, SLX4, SPIDR.
BRCA2 is acted on by [expression control] ELF1, ETS1, NFKB1, RELA, USF1, USF2.
BRCA2 is functionally linked, without direction, to [same complex, same reaction, shared input] FIGNL1, FIRRM.
BRCA2 is functionally linked, without direction, to [same complex, shared input] ATM, BARD1, BRCA1, BRIP1, DMC1, DNA2, EXO1, FANCD2, FANCG, FANCI, H2AX, H3-4, H4C1, KAT5, MSH4, MSH5, PALB2, RAD51, RAD51AP1, RAD51B, RAD51D, RPA1, RPA2, RPA3, SEM1, WRN, XRCC2, XRCC3.
BRCA2 is functionally linked, without direction, to [same reaction] RAD52, TREX2.
BRCA2 is functionally linked, without direction, to [shared input] ATRIP, CDK2, HUS1, MLH1, MLH3, RAD1, RAD17, RAD9A, RAD9B, RFC2, RFC3, RFC4, RFC5, RHNO1, TOPBP1.